Kinetic measurements of one enzymatic reaction
Aspergillus awamori: xylan 1,4-beta-xylosidase (EC 3.2.1.37).
  - forward direction; rate law Michaelis-Menten; Km(3-Nitrophenyl-beta-D-xylopyranoside) 0.00017 ± 2e-05 M, pKa 8.39, kcat 15.4 ± 1.5 s^-1, kcat/Km(3-Nitrophenyl-beta-D-xylopyranoside) 9.04e+04 ± 1e+04 M^-1 s^-1
Geobacillus stearothermophilus: xylan 1,4-beta-xylosidase (EC 3.2.1.37), xynB (Q9ZFM2). Source: Biochemical characterization and identification of the catalytic residues of a family 43 beta-D-xylosidase from Geobacillus stearothermophilus T-6 (PMID 15628881).
  - forward direction
  values for mutant E187G, pH 7.0, 40.0 °C: Km(3-Nitrophenyl-beta-D-xylopyranoside) 0.005 M, kcat(3-Nitrophenyl-beta-D-xylopyranoside) 1e-05 s^-1, kcat/Km(3-Nitrophenyl-beta-D-xylopyranoside) 0.002 M^-1 s^-1
  values for wildtype, pH 7.0, 40.0 °C: kcat/Km(3-Nitrophenyl-beta-D-xylopyranoside) 1800 M^-1 s^-1

Reaction: H2O + 3-Nitrophenyl-beta-D-xylopyranoside <-> beta-D-Xylose + 3-Nitrophenol (SABIO-RK)